(14Z,17Z,20Z,23Z,26Z,29Z)-dotriacontahexaenoyl-CoA (cpd40433) in ModelSEED biochemistry

formula C53H82N7O17P3S, charge -4; SMILES CC/C=C\C/C=C\C/C=C\C/C=C\C/C=C\C/C=C\CCCCCCCCCCCCC(=O)SCCNC(=O)CCNC(=O)[C@H](O)C(C)(C)COP(=O)([O-])OP(=O)([O-])OC[C@H]1O[C@@H](n2cnc3c(N)ncnc32)[C@H](O)[C@@H]1OP(=O)([O-])[O-]; InChIKey WFUHXHKCMNTWFI-RRVBCPTNSA-J

Synonyms: (14Z,17Z,20Z,23Z,26Z,29Z)-dotriacontahexaenoyl-coenzyme A(4-); 3'-phosphonatoadenosine 5'-{3-[(3R)-4-({3-[(2-{[(14Z,17Z,20Z,23Z,26Z,29Z)-dotriaconta-14,17,20,23,26,29-hexaenoyl]sulfanyl}ethyl)amino]-3-hydroxy-3-oxopropyl}amino)-2,2-dimethyl-4-oxobutyl] diphosphate}; C32:6(omega-3)-CoA(4-); all-cis-(omega-3)-dotriacontahexaenoyl-CoA(4-)

ChEBI 74317

Formed in:
- NADPH + H+ + (2E,14Z,17Z,20Z,23Z,26Z,29Z)-dotriacontaheptaenoyl-CoA => NADP + (14Z,17Z,20Z,23Z,26Z,29Z)-dotriacontahexaenoyl-CoA (rxn51025)
Consumed in:
- H+ + Malonyl-CoA + (14Z,17Z,20Z,23Z,26Z,29Z)-dotriacontahexaenoyl-CoA <=> CoA + CO2 + 3-oxo-(16Z,19Z,22Z,25Z,28Z,31Z)-tetratriacontahexaenoyl-CoA (rxn50585)